RHEA:67136: 3-hydroxypropanoate + ATP + CoA = 3-hydroxypropanoyl-CoA + ADP + phosphate

Left side:
- 3-hydroxypropanoate [3-hydroxypropionate]: CHEBI:16510; formula C3H5O3, charge -1; SMILES O=C([O-])CCO
- ATP [ATP(4−)]: CHEBI:30616; formula C10H12N5O13P3, charge -4; SMILES Nc1ncnc2c1ncn2[C@@H]1O[C@H](COP(=O)([O-])OP(=O)([O-])OP(=O)([O-])[O-])[C@@H](O)[C@H]1O
- CoA [coenzyme A(4−)]: CHEBI:57287; formula C21H32N7O16P3S, charge -4; SMILES CC(C)(COP(=O)([O-])OP(=O)([O-])OC[C@H]1O[C@@H](n2cnc3c(N)ncnc32)[C@H](O)[C@@H]1OP(=O)([O-])[O-])[C@@H](O)C(=O)NCCC(=O)NCCS
Right side:
- 3-hydroxypropanoyl-CoA [3-hydroxypropanoyl-CoA(4−)]: CHEBI:58528; formula C24H36N7O18P3S, charge -4; SMILES CC(C)(COP(=O)([O-])OP(=O)([O-])OC[C@H]1O[C@@H](n2cnc3c(N)ncnc32)[C@H](O)[C@@H]1OP(=O)([O-])[O-])[C@@H](O)C(=O)NCCC(=O)NCCSC(=O)CCO
- ADP [ADP(3−)]: CHEBI:456216; formula C10H12N5O10P2, charge -3; SMILES Nc1ncnc2c1ncn2[C@@H]1O[C@H](COP(=O)([O-])OP(=O)([O-])[O-])[C@@H](O)[C@H]1O
- phosphate [hydrogenphosphate]: CHEBI:43474; formula HO4P, charge -2; SMILES O=P([O-])([O-])O
Reaction SMILES (left to right): O=C([O-])CCO.NC1=NC=NC2=C1N=CN2[C@@H]1O[C@H](COP(=O)([O-])OP(=O)([O-])OP(=O)([O-])[O-])[C@@H](O)[C@H]1O.CC(C)(COP(=O)([O-])OP(=O)([O-])OC[C@H]1O[C@@H](N2C=NC3=C2N=CN=C3N)[C@H](O)[C@@H]1OP(=O)([O-])[O-])[C@@H](O)C(=O)NCCC(=O)NCCS>>CC(C)(COP(=O)([O-])OP(=O)([O-])OC[C@H]1O[C@@H](N2C=NC3=C2N=CN=C3N)[C@H](O)[C@@H]1OP(=O)([O-])[O-])[C@@H](O)C(=O)NCCC(=O)NCCSC(=O)CCO.NC1=NC=NC2=C1N=CN2[C@@H]1O[C@H](COP(=O)([O-])OP(=O)([O-])[O-])[C@@H](O)[C@H]1O.O=P([O-])([O-])O
Status: approved, chemically balanced.
Cross-references: KEGG R03157

Enzymes curated in Swiss-Prot (1 proteins, 1 organisms):
- Nitrosopumilus maritimus (strain SCM1): Nmar_1309, 3-hydroxypropionate--CoA ligase [ADP-forming] (A9A2G6; experimental; PMID:24843170)

Literature: PMID:24843170
